DPP3
Type: protein
Organism: Homo sapiens
Identifier: Q9NY33
Protein name: Dipeptidyl peptidase 3

Targets:
DPP3 destabilizes Angiotensin-2 by cleavage. PMID 34770898
DPP3 destabilizes KEAP1 by cleavage. PMID 35278345